A lipid-related gene of Homo sapiens (LIPID MAPS Proteome Database).

EC Number: 3.1.2.-
Summary: The protein encoded by this gene is a mitochondrial acyl-CoA thioesterase of unknown function. Two transcript variants encoding different isoforms have been found for this gene. [provided by RefSeq, Mar 2010]
Function: Acyl-CoA thioesterases are a group of enzymes that catalyze the hydrolysis of acyl-CoAs to the free fatty acid and coenzyme A (CoASH), providing the potential to regulate intracellular levels of acyl-CoAs, free fatty acids and CoASH. Active on long chain acyl-CoAs.
Similarity: Belongs to the acyl coenzyme A hydrolase family.
Subcellular Location: Mitochondrion .
Subunit: Interacts with NYAP1, NYAP2 and MYO16.
BioCyc pathways: acyl-CoA hydrolysis
GO function: acetyl-CoA hydrolase activity (ISS); carboxylic ester hydrolase activity (IEA)
GO process: acyl-CoA metabolic process (ISS)
GO component: mitochondrion (ISS)
Domains: HotDog domain; Thioesterase superfamily

This is ACOT9, acyl-CoA thioesterase 9 (Homo sapiens).